Chloride channel 4 (gene CLCN4, UniProt Q4F894, BMDBP01851)

Organism: Bos taurus
Type: enzyme
General function: Inorganic ion transport and metabolism

Associated metabolites:
Chlorine